Organism: Kluyveromyces lactis (strain ATCC 8585 / CBS 2359 / DSM 70799 / NBRC 1267 / NRRL Y-1140 / WM37) (Yeast) (Candida sphaerica)

Sub-pathway: zymosterol from lanosterol
Step 5 of 6: 3-keto-steroid reductase, gene ERG27 (KLLA0F19756g), UniProt Q6CJC2, EC 1.1.1.270
  a 3beta-hydroxysteroid + NADP(+) = a 3-oxosteroid + NADPH + H(+) [RHEA:34787]
  Function: Responsible for the reduction of the keto group on the C-3 of sterols.

Pathway: zymosterol biosynthesis (steroid biosynthesis) in Kluyveromyces lactis (strain ATCC 8585 / CBS 2359 / DSM 70799 / NBRC 1267 / NRRL Y-1140 / WM37) (Yeast) (Candida sphaerica).
